Gabra1 (MGI:MGI:95613)
GO-CAM causal activity model. Organism: Mus musculus.

Annotated activities:
- Gabra1 has protein binding; input Ppp3ca [physical interaction: PMID 12574411]